Pathway: L-valine biosynthesis
Organism: Petrotoga mobilis (strain DSM 10674 / SJ95)

Class: Amino-acid biosynthesis

Sub-pathway: L-valine from pyruvate
Step 2 of 4: Ketol-acid reductoisomerase (NADP(+)), gene ilvC (Pmob_1590), UniProt A9BGP6, EC 1.1.1.86
  (2R)-2,3-dihydroxy-3-methylbutanoate + NADP(+) = (2S)-2-acetolactate + NADPH + H(+) [RHEA:22068]
  (2R,3R)-2,3-dihydroxy-3-methylpentanoate + NADP(+) = (S)-2-ethyl-2-hydroxy-3-oxobutanoate + NADPH + H(+) [RHEA:13493]
  Cofactors: Mg(2+)
  Function: Involved in the biosynthesis of branched-chain amino acids (BCAA). Catalyzes an alkyl-migration followed by a ketol-acid reduction of (S)-2-acetolactate (S2AL) to yield (R)-2,3-dihydroxy-isovalerate. In the isomerase reaction, S2AL is rearranged via a Mg-dependent methyl migration to produce 3-hydroxy-3-methyl-2-ketobutyrate (HMKB). In the reductase reaction, this 2-ketoacid undergoes a metal-dependent reduction by NADPH to yield (R)-2,3-dihydroxy-isovalerate.
  Evidence for the pathway: by sequence model
